Drug group: CYP2D6 substrate
KEGG drug group DG01644

[Class]
  Metabolizing enzyme substrate

[Members]
  D01131  Lafutidine (JP19/INN)  <JP>
  Vonoprazan
  D11784  Vonoprazan (USAN/INN)
  D10466  Vonoprazan fumarate (JAN/USAN)  <JP/US>
  D10775  Vonoprazan, amoxicillin and clarithromycin  <JP>
  D10774  Vonoprazan, amoxicillin and metronidazole  <JP>
  Metoclopramide
  D00726  Metoclopramide (JP19/INN)  <JP>
  D02213  Metoclopramide hydrochloride (JAN)  <JP>
  D05008  Metoclopramide hydrochloride (USP)  <US>
  Ondansetron
  D00456  Ondansetron (JAN/USP/INN)  <US>
  D00678  Ondansetron hydrochloride hydrate (JAN/USP)  <JP/US>
  Dolasetron
  D07867  Dolasetron (INN)
  D00725  Dolasetron mesylate (USP)
  Palonosetron
  D07175  Palonosetron (INN)
  D05343  Palonosetron hydrochloride (JAN/USP)  <JP/US>
  D10572  Fosnetupitant and palonosetron hydrochloride
  Fenfluramine
  D07945  Fenfluramine (INN)
  D04148  Fenfluramine hydrochloride (JAN/USAN)  <JP/US>
  Dexfenfluramine
  D07805  Dexfenfluramine (INN)
  D03713  Dexfenfluramine hydrochloride (USAN)
  Phenformin
  D08351  Phenformin (BAN)
  D08352  Phenformin hydrochloride
  Eliglustat
  D09893  Eliglustat (USAN/INN)
  D09894  Eliglustat tartrate (JAN/USAN)  <JP/US>
  D01896  Cilostazol (JP19/USP/INN)  <JP/US>
  Sparteine
  D01041  Sparteine (INN)
  D02239  Sparteine sulfate (JAN/USAN)
  D00199  Ajmaline (JP19)
  Mexiletine
  D08215  Mexiletine (INN)
  D00639  Mexiletine hydrochloride (JP19/USP)  <JP/US>
  Aprindine
  D02969  Aprindine (USAN/INN)
  D01326  Aprindine hydrochloride (JP19/USAN)  <JP>
  Propafenone
  D08435  Propafenone (INN)
  D00640  Propafenone hydrochloride (JP19/USP)  <JP/US>
  Flecainide
  D07962  Flecainide (INN)
  D00638  Flecainide acetate (JP19/USP)  <JP/US>
  Encainide
  D07894  Encainide (INN)
  D03991  Encainide hydrochloride (USAN)
  Cibenzoline
  D03492  Cifenline (USAN); Cibenzoline (INN)
  D01455  Cifenline succinate (USAN); Cibenzoline succinate (JP19)  <JP>
  Urapidil
  D01333  Urapidil (JP19/INN)  <JP>
  D08662  Urapidil hydrochloride
  D03664  Debrisoquin sulfate (USAN)
  Alprenolol
  D07156  Alprenolol (INN)
  D01182  Alprenolol hydrochloride (JP19/USAN)
  D00513  Pindolol (JP19/USP/INN)  <US>
  Propranolol
  D08443  Propranolol (INN)
  D00483  Propranolol hydrochloride (JP19/USP)  <JP/US>
  Timolol
  D08600  Timolol (INN)
  D00378  Timolol (USAN)  <US>
  D00603  Timolol maleate (JP19/USP)  <JP/US>
  Carteolol
  D07624  Carteolol (INN)
  D00599  Carteolol hydrochloride (JP19/USP)  <JP/US>
  Bopindolol
  D07537  Bopindolol (INN)
  D01794  Bopindolol malonate (JAN)
  Metoprolol
  D02358  Metoprolol (USAN/INN)
  D00601  Metoprolol tartrate (JP19/USP)  <JP/US>
  D00635  Metoprolol succinate (USP)  <US>
  D05011  Metoprolol fumarate (USP)
  D00235  Atenolol (JP19/USP/INN)  <JP/US>
  Nebivolol
  D05127  Nebivolol (USAN/INN)
  D06622  Nebivolol hydrochloride (USAN)  <US>
  Carvedilol
  D00255  Carvedilol (JP19/USP/INN)  <JP/US>
  D03415  Carvedilol phosphate (USAN); Carvedilol phosphate hydrate (JAN)  <US>
  D10273  Metoprolol and hydrochlorothiazide  <US>
  Bepridil
  D07520  Bepridil (INN)
  D00631  Bepridil hydrochloride (USAN); Bepridil hydrochloride hydrate (JAN)  <JP>
  Perhexiline
  D08340  Perhexiline (INN)
  D05442  Perhexiline maleate (USAN)
  Promethazine
  D00494  Promethazine (JAN/INN)
  D00480  Promethazine hydrochloride (JP19/USP)  <JP/US>
  D01242  Promethazine teoclate (JAN/INN)
  D03290  Promethazine methylenedisalicylate (JAN)  <JP>
  D08432  Promethazine maleate
  D08768  Promethazine hibenzate  <JP>
  D10989  Sofpironium bromide (JAN/USAN/INN)  <JP/US>
  Doxepin
  D07875  Doxepin (INN)
  D00814  Doxepin hydrochloride (USP)  <US>
  Tolterodine
  D00646  Tolterodine (USAN/INN)
  D01148  Tolterodine tartrate (JAN/USP)  <US>
  Darifenacin
  D03654  Darifenacin (USAN/INN)
  D01699  Darifenacin hydrobromide (JAN/USAN)  <US>
  Fesoterodine
  D07226  Fesoterodine (INN)
  D08923  Fesoterodine fumarate (JAN/USAN)  <JP/US>
  D11389  Dutasteride and tamsulosin  <US>
  D12137  Elagolix, estradiol and norethisterone  <US>
  Osilodrostat
  D11061  Osilodrostat (USAN/INN)
  D11062  Osilodrostat phosphate (JAN/USAN)  <JP/US>
  D01078  Telithromycin (JAN/USAN/INN)
  D09785  Delamanid (JAN/USAN)  <JP>
  D00427  Ritonavir (JAN/USP/INN)  <JP/US>
  D00435  Nevirapine (JAN/USP/INN)  <JP/US>
  D10756  Elvitegravir, cobicistat, emtricitabine and tenofovir disoproxil  <US>
  D10832  Darunavir and cobicistat  <JP/US>
  D10755  Elvitegravir, cobicistat, emtricitabine and tenofovir alafenamide  <JP/US>
  D11382  Darunavir, cobicistat, emtricitabine and tenofovir alafenamide  <JP/US>
  Vorasidenib
  D11834  Vorasidenib (USAN/INN)
  D11835  Vorasidenib citrate (USAN); Vorasidenib citric acid hydrate (JAN)  <JP/US>
  Nirogacestat
  D10960  Nirogacestat (USAN/INN)
  D11453  Nirogacestat hydrobromide (USAN)  <US>
  Tamoxifen
  D08559  Tamoxifen (INN)
  D00966  Tamoxifen citrate (JP19/USP)  <JP/US>
  D11510  Mavorixafor (USAN)  <US>
  Upadacitinib
  D10994  Upadacitinib (USAN/INN)
  D10995  Upadacitinib tartrate (USAN)
  D11048  Upadacitinib hydrate (JAN)  <JP/US>
  D11817  Deucravacitinib (JAN/USAN)  <JP/US>
  D01583  Pirfenidone (JAN/USAN/INN)  <JP/US>
  Oxycodone
  D05312  Oxycodone (USAN/INN)  <US>
  D00847  Oxycodone hydrochloride (USP)  <US>
  D02175  Compound oxycodone (JP19)
  D03783  Oxycodone terephthalate (USP)
  D05462  Oxycodone hydrochloride hydrate (JP19)  <JP>
  Dihydrocodeine
  D07831  Dihydrocodeine (INN)
  D01481  Dihydrocodeine phosphate (JP19)  <JP>
  D03825  Dihydrocodeine bitartrate (USP)
  D07832  Dihydrocodeine thiocyanate
  D08695  dl-Methylephedrine hydrochloride, dihydrocodeine phosphate, diprophylline, diphenhydramine salicylate, acetaminophen and bromovalerylurea  <JP>
  D09999  Tramadol hydrochloride and acetaminophen  <JP/US>
  Tramadol
  D08623  Tramadol (INN)
  D01355  Tramadol hydrochloride (JP19/USP)  <JP/US>
  Naratriptan
  D08255  Naratriptan (INN)
  D00674  Naratriptan hydrochloride (JAN/USP)  <JP/US>
  Almotriptan
  D02824  Almotriptan (USAN)
  D02825  Almotriptan malate (USP)  <US>
  D04300  Ganaxolone (USAN/INN)  <US>
  Selegiline
  D03731  Selegiline (USAN/INN)  <US>
  D00785  Selegiline hydrochloride (JAN/USP)  <JP/US>
  Chlorpromazine
  D00270  Chlorpromazine (USP/INN)
  D00789  Chlorpromazine hydrochloride (JP19/USP)  <JP/US>
  D03274  Chlorpromazine hibenzate (JAN)
  D04034  Chlorpromazine phenolphthalinate (JAN)  <JP>
  D09819  Chlorpromazine tannate (JAN)
  Fluphenazine
  D07977  Fluphenazine (INN)
  D00791  Fluphenazine hydrochloride (JAN/USP)  <US>
  D00792  Fluphenazine enanthate (JP19/USP)
  D00793  Fluphenazine decanoate (JAN/USP)  <JP/US>
  D02163  Fluphenazine maleate (JAN)  <JP>
  Perphenazine
  D00503  Perphenazine (JP19/USP/INN)  <JP/US>
  D02037  Perphenazine maleate (JP19)  <JP>
  D04038  Perphenazine fendizoate (JAN)  <JP>
  D04965  Perphenazine hydrochloride  <JP>
  D08341  Perphenazine decanoate
  D08342  Perphenazine enantate
  Haloperidol
  D00136  Haloperidol (JP19/USP/INN)  <JP/US>
  D01898  Haloperidol decanoate (JAN/USP)  <JP/US>
  D08035  Haloperidol lactate  <US>
  Zuclopenthixol
  D03556  Zuclopenthixol (INN)
  D08691  Zuclopenthixol acetate
  D08692  Zuclopenthixol decanoate
  D08693  Zuclopenthixol dihydrochloride
  D00560  Pimozide (JP19/USP/INN)  <US>
  Loxapine
  D02340  Loxapine (USAN/INN)
  D00794  Loxapine succinate (USP)  <US>
  D08148  Loxapine hydrochloride
  Olanzapine
  D00454  Olanzapine (JAN/USP/INN)  <JP/US>
  D06623  Olanzapine pamoate (USAN)  <US>
  D00426  Risperidone (JP19/USP/INN)  <JP/US>
  Aripiprazole
  D01164  Aripiprazole (JP19/USP/INN)  <JP/US>
  D10355  Aripiprazole cavoxil (USAN)
  D10364  Aripiprazole lauroxil (USAN)  <US>
  D10516  Aripiprazole hydrate (JAN)  <JP/US>
  D02666  Iloperidone (USAN/INN)  <US>
  Cariprazine
  D09997  Cariprazine (USAN/INN)
  D09876  Cariprazine hydrochloride (JAN/USAN)  <US>
  Brexpiprazole
  D10309  Brexpiprazole (JAN/USAN/INN)  <JP/US>
  D13183  Brexpiprazole fumarate hydrate (JAN)
  D08969  Pimavanserin tartrate (USAN)  <US>
  D12968  Xanomeline and trospium chloride  <US>
  D02615  Chlorpromazine hydrochloride, promethazine hydrochloride and phenobarbital
  Dexmedetomidine
  D00514  Dexmedetomidine (USAN/INN)
  D01205  Dexmedetomidine hydrochloride (JAN/USP)  <JP/US>
  Imipramine
  D08070  Imipramine (INN)
  D00815  Imipramine hydrochloride (JP19/USP)  <JP/US>
  D08071  Imipramine pamoate (USP)  <US>
  Clomipramine
  D07727  Clomipramine (INN)
  D00811  Clomipramine hydrochloride (JP19/USP)  <JP/US>
  Amitriptyline
  D07448  Amitriptyline (INN)
  D00809  Amitriptyline hydrochloride (JP19/USP)  <JP/US>
  Nortriptyline
  D08288  Nortriptyline (INN)
  D00816  Nortriptyline hydrochloride (JP19/USP/INN)  <JP/US>
  Dosulepin
  D07872  Dosulepin (INN)
  D01546  Dothiepin hydrochloride (USAN); Dosulepin hydrochloride (JAN)
  D00228  Amoxapine (JP19/USP/INN)  <JP/US>
  Maprotiline
  D02566  Maprotiline (USAN)
  D00818  Maprotiline hydrochloride (JP19/USP)  <JP>
  Fluoxetine
  D00326  Fluoxetine (USAN/INN)
  D00823  Fluoxetine hydrochloride (JAN/USP)  <US>
  Citalopram
  D07704  Citalopram (USP/INN)
  D00822  Citalopram hydrobromide (USP)  <US>
  D07705  Citalopram hydrochloride
  Paroxetine
  D02362  Paroxetine (USP/INN)
  D02260  Paroxetine hydrochloride hemihydrate (USP); Paroxetine hydrochloride hydrate (JP19)  <JP/US>
  D05374  Paroxetine hydrochloride (USP)  <US>
  D05375  Paroxetine mesylate (USAN)  <US>
  Fluvoxamine
  D07984  Fluvoxamine (INN)
  D00824  Fluvoxamine maleate (JP19/USP)  <JP/US>
  Escitalopram
  D07913  Escitalopram (INN)
  D02567  Escitalopram oxalate (JAN/USP)  <JP/US>
  Mianserin
  D08216  Mianserin (INN)
  D01358  Mianserin hydrochloride (JAN/USAN)  <JP>
  Trazodone
  D08626  Trazodone (INN)
  D00820  Trazodone hydrochloride (JAN/USP)  <JP/US>
  Minaprine
  D05039  Minaprine (USAN/INN)
  D05040  Minaprine hydrochloride (USAN)
  Viloxazine
  D08673  Viloxazine (INN)
  D02572  Viloxazine hydrochloride (USAN)  <US>
  Mirtazapine
  D00563  Mirtazapine (JAN/USP/INN)  <JP/US>
  D11056  Mirtazapine hydrate (JAN)
  Venlafaxine
  D08670  Venlafaxine (INN)
  D00821  Venlafaxine hydrochloride (JAN/USP)  <JP/US>
  D12403  Venlafaxine besylate monohydrate  <US>
  Duloxetine
  D07880  Duloxetine (INN)
  D01179  Duloxetine hydrochloride (JAN/USP)  <JP/US>
  Vilazodone
  D09698  Vilazodone (USAN/INN)
  D09699  Vilazodone hydrochloride (USAN)  <US>
  Vortioxetine
  D10184  Vortioxetine (USAN)
  D10185  Vortioxetine hydrobromide (JAN/USAN)  <JP/US>
  D12544  Vortioxetine hemihydrobromide (USAN)
  D12493  Dextromethorphan hydrobromide and bupropion hydrochloride  <US>
  Dexamfetamine
  D03740  Dextroamphetamine (USAN); Dexamfetamine (INN)  <US>
  D02078  Dextroamphetamine sulfate (USP)  <US>
  Methamphetamine
  D08187  Metamfetamine (INN)
  D02242  Methamphetamine hydrochloride (JP19/USP)  <JP/US>
  Atomoxetine
  D07473  Atomoxetine (USP/INN)
  D02574  Atomoxetine hydrochloride (JAN/USP)  <JP/US>
  Donepezil
  D07869  Donepezil (JAN/INN)  <JP>
  D00670  Donepezil hydrochloride (JP19/USP)  <JP/US>
  Galantamine
  D04292  Galantamine (USAN/INN)
  D02173  Galantamine hydrobromide (JAN/USP)  <JP/US>
  Cevimeline
  D07667  Cevimeline (INN)
  D00661  Cevimeline hydrochloride (USAN); Cevimeline hydrochloride hydrate (JAN)  <JP/US>
  Methadone
  D08195  Methadone (BAN)
  D02102  Methadone hydrochloride (JAN/USP)  <JP/US>
  Cinnarizine
  D01295  Cinnarizine (JAN/USAN/INN)
  D07734  Cinnarizine dihydrochloride
  Flunarizine
  D07971  Flunarizine (INN)
  D01303  Flunarizine hydrochloride (JAN/USAN)
  D08575  Tetrabenazine (JAN/INN)  <JP/US>
  Pitolisant
  D10749  Pitolisant (USAN/INN)
  D11490  Pitolisant hydrochloride (JAN/USAN)  <US>
  Valbenazine
  D10675  Valbenazine (USAN/INN)
  D10999  Valbenazine tosylate (USAN); Valbenazine tosilate (JAN)  <JP/US>
  D10533  Umeclidinium bromide and vilanterol  <JP/US>
  Hydrocodone
  D08045  Hydrocodone (INN)
  D03725  Hydrocodone bitartrate (USP)  <US>
  D04461  Hydrocodone polistirex (USAN)
  D08046  Hydrocodone hydrochloride
  Codeine
  C06174  Codeine
  D00195  Codeine (USP)
  D02101  Codeine phosphate (USP); Codeine phosphate hydrate (JP19)  <JP>
  D03579  Codeine polistirex (USAN)
  D03580  Codeine sulfate (USP)  <US>
  D07740  Codeine hydrochloride
  Dextromethorphan
  D03742  Dextromethorphan (USP)
  D00848  Dextromethorphan hydrobromide (USP); Dextromethorphan hydrobromide hydrate (JP19)  <JP>
  D03744  Dextromethorphan polistirex (USAN)
  D12312  Codeine phosphate and chlorpheniramine maleate  <US>
  D04340  Dextromethorphan hydrobromide and potassium cresolsulfonate  <JP>
  Dexchlorpheniramine
  D07803  Dexchlorpheniramine (INN)
  D00668  Dexchlorpheniramine maleate (USP); d-Chlorpheniramine maleate (JP19)  <JP/US>
  D04313  Dihydrocodeine phosphate, dl-methylephedrine hydrochloride and Chlorpheniramine maleate  <JP>
  D12313  Chlorpheniramine polistirex and codeine polistirex
  D01324  Mequitazine (JP19/INN)  <JP>
  D00364  Loratadine (JAN/USP/INN)  <JP/US>
  D10512  Brinzolamide and timolol maleate  <JP>
  D08493  Dorzolamide hydrochloride and timolol maleate (JP19)  <JP/US>
  D09881  Cobicistat (JAN/USAN/INN)  <US>
  Ramosetron
  D08466  Ramosetron (INN)
  D02016  Ramosetron hydrochloride (JAN)  <JP>
  Umeclidinium
  D10180  Umeclidinium (USAN)
  D10181  Umeclidinium bromide (JAN/USAN)  <JP/US>
  Trelagliptin
  D10178  Trelagliptin (USAN)
  D10179  Trelagliptin succinate (JAN/USAN)  <JP>
  Sarpogrelate
  D08508  Sarpogrelate (INN)
  D01624  Sarpogrelate hydrochloride (JP19)  <JP>
  Dordaviprone
  D12733  Dordaviprone (USAN/INN)
  D12734  Dordaviprone hydrochloride (JAN/USAN)  <US>
  Brensocatib
  D12120  Brensocatib (USAN/INN)
  D12746  Brensocatib hydrate (JAN)  <US>
  D11628  Benzhydrocodone and acetaminophen  <US>
  D11851  Butalbital, acetaminophen, caffeine and codeine phosphate  <US>
  D11860  Butalbital, aspirin, caffeine and codeine  <US>
  D12756  Vonoprazan and amoxicillin  <US>
  D13099  Milsaperidone (USAN)
  Benzhydrocodone
  D10612  Benzhydrocodone (USAN/INN)
  D10692  Benzhydrocodone hydrochloride (USAN)
  D01444  Bunitrolol hydrochloride (JAN)
  D04338  Dihydrocodeine phosphate, ephedrine hydrochloride and ammmonium chloride
  D08697  Platycodon fluidextract, glycyrrhiza extract, plantago herb extract, peony root extract and dihydrocodeine phosphate
  D12253  Aficamten (USAN/INN)
